Foxs1 (MGI:MGI:95546)
GO-CAM causal activity model. Organism: Mus musculus.

Annotated activities:
- Foxs1 acts causally upstream of or within positive regulation of multicellular organism growth [mutant phenotype: PMID 15964817]
- Foxs1 acts causally upstream of or within neuromuscular process controlling balance [mutant phenotype: PMID 15964817]